MNXR133755: glucose 1-dehydrogenase [NAD(P)(+)]

Reaction: NADH (MNXM10) + H(+) (MNXM1) + 2-deoxy-D-glucono-1,5-lactone (MNXM35014) = 2-Deoxy-D-glucose (MNXM1364319) + NAD(+) (MNXM8)
Mass and charge balanced.
Compounds:
- NADH (MNXM10; chebi:57945), C21H27N7O14P2, charge -2, SMILES NC(=O)C1=CN([C@@H]2O[C@H](COP(=O)([O-])OP(=O)([O-])OC[C@H]3O[C@@H](N4C=NC5=C4N=CN=C5N)[C@H](O)[C@@H]3O)[C@@H](O)[C@H]2O)C=CC1
- H(+) (MNXM1; mnx:PROTON), H, charge 1, SMILES [H+]
- 2-deoxy-D-glucono-1,5-lactone (MNXM35014; chebi:57245), C6H10O5, charge 0, SMILES O=C1C[C@@H](O)[C@H](O)[C@@H](CO)O1
- 2-Deoxy-D-glucose (MNXM1364319; sabiorkM:1609), C6H12O5, charge 0, SMILES OC[C@H]1O[C@@H](O)C[C@@H](O)[C@@H]1O
- NAD(+) (MNXM8; chebi:57540), C21H26N7O14P2, charge -1, SMILES NC(=O)C1=CC=C[N+]([C@@H]2O[C@H](COP(=O)([O-])OP(=O)([O-])OC[C@H]3O[C@@H](N4C=NC5=C4N=CN=C5N)[C@H](O)[C@@H]3O)[C@@H](O)[C@H]2O)=C1
EC numbers: 1.1.1.47 (glucose 1-dehydrogenase [NAD(P)(+)])

The same reaction in each source database:
- SABIO-RK 8199: NAD+ + 2-Deoxy-D-glucose = NADH + H+ + 2-Deoxy-D-glucono-1,5-lactone
